EC 4.2.1.62: 5alpha-hydroxysteroid dehydratase

Class: Lyases (EC 4.-.-.-) > Carbon-oxygen lyases (EC 4.2.-.-) > Hydro-lyases (EC 4.2.1.-)
Reaction catalysed:
- 5alpha-ergosta-7,22-diene-3beta,5-diol = ergosterol + H2O
Rhea reactions: 5alpha-ergosta-7,22-diene-3beta,5-diol = ergosterol + H2O (RHEA:22064)
